Curated chemical-gene interactions, Comparative Toxicogenomics Database (part 1 of 2)
Organism: Mus musculus

The compound results in increased expression of protein:
- Bcl2, Becn1, Cdh5, Ctsb, Ctsd, Flt1, Hmox1, Lamp2, Map1lc3b, Nos3, Sod1, Vegfa (PMID 37126988)

The compound results in decreased expression of mRNA:
- Acaca, Cebpa, Cebpb, Fas, Lipe, Pnpla2, Pparg, Srebf1 (PMID 33841152)
- Dct, Tyr (PMID 23270663)
- Fasn (PMID 35565866)

The compound results in increased expression of mRNA:
- Cpt1a, Lipe, Pnpla2, Ppara, Ucp1 (PMID 35565866)
- Nfe2l2, Ppargc1a, Tfam (PMID 38175708)
- Azgp1, Fgf21 (PMID 33841152)
- Pparg (PMID 30056259)

The compound results in decreased expression of protein:
- Bax, Il6, Sqstm1, Tnf (PMID 37126988)
- Il1b (PMID 27180984)

The compound analog results in decreased expression of protein:
- Slc22a12, Slc2a6, Tlr4 (PMID 35687986)

The compound analog results in decreased phosphorylation of protein:
- Nfkbia, Rela (PMID 35687986)

The compound results in decreased phosphorylation of protein:
- Akt1 (PMID 27180984)

The compound affects the localization of protein:
- Tfeb (PMID 37126988)

Interactions in context:
- the compound inhibits the reaction [potassium oxonate results in increased expression of ABCG2 protein] (PMID 25499818)
- dorsomorphin inhibits the reaction [the compound results in decreased expression of ACACA mRNA] (PMID 35565866)
- the compound inhibits the reaction [Dietary Fats results in increased expression of ACACA mRNA] (PMID 35565866, 35755273)
- the compound inhibits the reaction [Dietary Fats results in decreased expression of ACADL mRNA] (PMID 35755273)
- [the compound co-treated with Dietary Fats co-treated with Streptozocin] results in decreased expression of ACOX1 mRNA (PMID 30129056)
- the compound inhibits the reaction [TNFSF11 protein results in increased expression of ACP5 mRNA] (PMID 32039519)
- the compound affects the reaction [[APOE protein affects the susceptibility to Dietary Fats] which affects the expression of ACTA2 protein] (PMID 36395561)
- the compound affects the reaction [[APOE protein affects the susceptibility to Dietary Fats] which affects the phosphorylation of AKT1 protein] (PMID 36395561)
- the compound inhibits the reaction [Dietary Fats results in decreased phosphorylation of AKT1 protein] (PMID 35755273)
- the compound affects the reaction [APOE protein affects the susceptibility to Dietary Fats] (PMID 36395561)
- the compound affects the reaction [[APOE protein affects the susceptibility to Dietary Fats] which affects the expression of CALM4 protein] (PMID 36395561)
- the compound affects the reaction [[APOE protein affects the susceptibility to Dietary Fats] which affects the expression of MMP12 protein] (PMID 36395561)
- the compound affects the reaction [[APOE protein affects the susceptibility to Dietary Fats] which affects the expression of PCNA protein] (PMID 36395561)
- the compound inhibits the reaction [lipopolysaccharide, E. coli O26-B6 results in increased phosphorylation of and affects the localization of ATF2 protein] (PMID 36219321)
- the compound inhibits the reaction [Dietary Fats results in decreased expression of ATG9A mRNA] (PMID 35755273)
- the compound inhibits the reaction [Dietary Fats results in decreased expression of ATP6V0A1 mRNA] (PMID 35755273)
- the compound inhibits the reaction [TNFSF11 protein results in increased expression of ATP6V0D2 mRNA] (PMID 32039519)
- dorsomorphin inhibits the reaction [the compound results in increased expression of AZGP1 mRNA] (PMID 35565866)
- the compound inhibits the reaction [Dietary Fats results in decreased secretion of AZGP1 protein] (PMID 35565866)
- 3-methyladenine inhibits the reaction [the compound results in decreased expression of BAX protein] (PMID 37126988)
- 3-methyladenine inhibits the reaction [the compound results in increased expression of BCL2 protein] (PMID 37126988)
- 3-methyladenine inhibits the reaction [the compound results in increased expression of BECN1 protein] (PMID 37126988)
- the compound inhibits the reaction [Dietary Fats results in decreased expression of BECN1 mRNA] (PMID 35755273)
- the compound inhibits the reaction [Dextran Sulfate results in increased expression of CASP1 protein] (PMID 36577154)
- the compound inhibits the reaction [lipopolysaccharide, Escherichia coli O111 B4 results in increased expression of CASP1 protein] (PMID 36577154)
- the compound inhibits the reaction [potassium oxonate results in increased expression of CASP1 protein] (PMID 25499818)
- the compound inhibits the reaction [Acetaminophen results in increased expression of CCL2 mRNA] (PMID 37107324)
- 3-methyladenine inhibits the reaction [the compound results in increased expression of CDH5 protein] (PMID 37126988)
- the compound inhibits the reaction [lipopolysaccharide, E. coli O26-B6 results in increased phosphorylation of CHUK protein] (PMID 36219321)
- the compound inhibits the reaction [Dextran Sulfate results in decreased expression of CLDN1 protein] (PMID 36577154)
- the compound inhibits the reaction [Dietary Fats results in decreased expression of CPT1A mRNA] (PMID 35755273)
- the compound affects the reaction [[TNFSF11 protein co-treated with CSF1R protein] results in increased expression of CTSK protein] (PMID 29333179)
- the compound inhibits the reaction [[TNFSF11 protein co-treated with CSF1R protein] results in increased activity of MMP9 protein] (PMID 29333179)
- the compound inhibits the reaction [Dietary Fats results in increased expression of CTNND1 protein] (PMID 38006352)
- 3-methyladenine inhibits the reaction [the compound results in increased expression of CTSB protein] (PMID 37126988)
- 3-methyladenine inhibits the reaction [the compound results in increased expression of CTSD protein] (PMID 37126988)
- the compound inhibits the reaction [Dietary Fats results in decreased expression of CTSD mRNA] (PMID 35755273)
- the compound inhibits the reaction [Dietary Fats results in decreased expression of CTSD protein] (PMID 35755273)
- the compound inhibits the reaction [Acetaminophen results in increased expression of CXCL1 mRNA] (PMID 37107324)
- the compound inhibits the reaction [Acetaminophen results in increased expression of CXCL2 mRNA] (PMID 37107324)
- the compound inhibits the reaction [TNFSF11 protein results in increased expression of DCSTAMP mRNA] (PMID 32039519)
- the compound inhibits the reaction [[Dietary Fats co-treated with Streptozocin] results in decreased expression of EHHADH mRNA] (PMID 30129056)
- the compound inhibits the reaction [Dietary Fats results in increased phosphorylation of EIF4EBP1 protein] (PMID 35755273)
- dorsomorphin inhibits the reaction [the compound results in decreased expression of FASN mRNA] (PMID 35565866)
- the compound inhibits the reaction [Dietary Fats results in increased expression of FASN mRNA] (PMID 35565866, 35755273, 38006352)
- the compound inhibits the reaction [Dietary Fats results in increased expression of FASN protein] (PMID 38006352)
- dorsomorphin inhibits the reaction [the compound results in increased expression of FGF21 mRNA] (PMID 35565866)
- the compound inhibits the reaction [[Dietary Fats co-treated with Streptozocin] results in decreased expression of FGF21 mRNA] (PMID 30129056)
- the compound inhibits the reaction [Dietary Fats results in decreased secretion of FGF21 protein] (PMID 35565866)
- 3-methyladenine inhibits the reaction [the compound results in increased expression of FLT1 protein] (PMID 37126988)
- the compound inhibits the reaction [TNFSF11 protein results in increased expression of and affects the localization of FOS protein] (PMID 32039519)
- the compound inhibits the reaction [TNFSF11 protein results in increased expression of FOS mRNA] (PMID 32039519, 39548856)
- the compound inhibits the reaction [TNFSF11 protein results in increased expression of FOS protein] (PMID 39548856)
- the compound inhibits the reaction [[Dietary Fats co-treated with Streptozocin] results in increased expression of GOT1 protein] (PMID 30129056)
- the compound inhibits the reaction [[Dietary Fats co-treated with Streptozocin] results in increased expression of GPT protein] (PMID 30129056)
- the compound inhibits the reaction [lipopolysaccharide, E coli O55-B5 results in decreased expression of GPX4 protein] (PMID 37734199)
- the compound inhibits the reaction [TNFSF11 protein results in decreased expression of GSR protein] (PMID 39548856)
- the compound inhibits the reaction [lipopolysaccharide, E coli O55-B5 results in increased expression of HIF1A protein] (PMID 37734199)
- the compound inhibits the reaction [TNFSF11 protein results in increased expression of HK2 mRNA] (PMID 39548856)
- the compound inhibits the reaction [TNFSF11 protein results in increased expression of HK2 protein] (PMID 39548856)
- the compound inhibits the reaction [Dietary Fats results in decreased expression of HMGCS2 mRNA] (PMID 35755273)
- 3-methyladenine inhibits the reaction [the compound results in increased expression of HMOX1 protein] (PMID 37126988)
- the compound inhibits the reaction [Dietary Fats results in decreased expression of HMOX1 protein] (PMID 38006352)
- the compound inhibits the reaction [TNFSF11 protein results in decreased expression of HMOX1 protein] (PMID 39548856)
- the compound inhibits the reaction [potassium oxonate results in increased phosphorylation of IKBKB protein] (PMID 25499818)
- the compound promotes the reaction [Lipopolysaccharides results in increased expression of IL10 mRNA] (PMID 29311940)
- the compound promotes the reaction [Lipopolysaccharides results in increased secretion of IL10 protein] (PMID 29311940)
- the compound inhibits the reaction [Dextran Sulfate results in increased expression of IL18 protein] (PMID 36577154)
- the compound inhibits the reaction [lipopolysaccharide, Escherichia coli O111 B4 results in increased expression of IL18 mRNA] (PMID 36577154)
- the compound inhibits the reaction [lipopolysaccharide, Escherichia coli O111 B4 results in increased expression of IL18 protein] (PMID 36577154)
- the compound inhibits the reaction [lipopolysaccharide, Escherichia coli O111 B4 results in increased secretion of IL18 protein] (PMID 36577154)
- 2-chloro-5-nitrobenzanilide inhibits the reaction [the compound inhibits the reaction [lipopolysaccharide, E coli O55-B5 results in increased secretion of IL1B protein]] (PMID 30056259)
- the compound inhibits the reaction [Acetaminophen results in increased expression of IL1B mRNA] (PMID 37107324)
- the compound inhibits the reaction [Dextran Sulfate results in increased expression of IL1B protein] (PMID 36577154)
- the compound inhibits the reaction [Dietary Fats results in increased expression of and results in increased secretion of IL1B protein] (PMID 33982526)
- the compound inhibits the reaction [Dietary Fats results in increased expression of IL1B protein] (PMID 38006352)
- the compound inhibits the reaction [lipopolysaccharide, E. coli O26-B6 results in increased secretion of IL1B protein] (PMID 36219321)
- the compound inhibits the reaction [lipopolysaccharide, E coli O55-B5 results in increased expression of IL1B mRNA] (PMID 30056259)
- the compound inhibits the reaction [lipopolysaccharide, E coli O55-B5 results in increased expression of IL1B protein] (PMID 37734199)
- the compound inhibits the reaction [lipopolysaccharide, E coli O55-B5 results in increased secretion of IL1B protein] (PMID 30056259, 37734199)
- the compound inhibits the reaction [lipopolysaccharide, Escherichia coli O111 B4 results in increased expression of IL1B mRNA] (PMID 36577154)
- the compound inhibits the reaction [lipopolysaccharide, Escherichia coli O111 B4 results in increased expression of IL1B protein] (PMID 36577154)
- the compound inhibits the reaction [lipopolysaccharide, Escherichia coli O111 B4 results in increased secretion of IL1B protein] (PMID 36577154)
- the compound inhibits the reaction [Lipopolysaccharides results in increased expression of IL1B mRNA] (PMID 29311940, 30145653)
- the compound inhibits the reaction [Lipopolysaccharides results in increased expression of IL1B protein] (PMID 30145653)
- the compound inhibits the reaction [Lipopolysaccharides results in increased secretion of IL1B protein] (PMID 29311940)
- the compound inhibits the reaction [potassium oxonate results in increased secretion of IL1B protein] (PMID 25499818)
- 3-methyladenine inhibits the reaction [the compound results in decreased expression of IL6 protein] (PMID 37126988)
- the compound inhibits the reaction [Acetaminophen results in increased expression of IL6 mRNA] (PMID 37107324)
- the compound inhibits the reaction [Dietary Fats results in increased expression of and results in increased secretion of IL6 protein] (PMID 33982526)
- the compound inhibits the reaction [Dietary Fats results in increased expression of IL6 protein] (PMID 38006352)
- the compound inhibits the reaction [lipopolysaccharide, E. coli O26-B6 results in increased secretion of IL6 protein] (PMID 36219321)
- the compound inhibits the reaction [lipopolysaccharide, E coli O55-B5 results in increased expression of IL6 protein] (PMID 37734199)
- the compound inhibits the reaction [lipopolysaccharide, E coli O55-B5 results in increased secretion of IL6 protein] (PMID 37734199)
- the compound inhibits the reaction [Lipopolysaccharides results in increased expression of IL6 mRNA] (PMID 29311940)
- the compound inhibits the reaction [Lipopolysaccharides results in increased secretion of IL6 protein] (PMID 29311940)
- [Dexamethasone co-treated with 1-Methyl-3-isobutylxanthine co-treated with INS protein co-treated with the compound] results in increased expression of SLC2A4 protein (PMID 26164185)
- the compound inhibits the reaction [[Dexamethasone co-treated with 1-Methyl-3-isobutylxanthine co-treated with INS protein] results in decreased phosphorylation of PRKAA1 protein] (PMID 26164185)
- the compound inhibits the reaction [[Dexamethasone co-treated with 1-Methyl-3-isobutylxanthine co-treated with INS protein] results in decreased phosphorylation of PRKAA2 protein] (PMID 26164185)
- the compound promotes the reaction [INS1 protein results in increased metabolism of Glucose] (PMID 24577311)
- the compound inhibits the reaction [Dietary Fats results in decreased phosphorylation of INSR protein] (PMID 35755273)
- the compound inhibits the reaction [Dietary Fats results in decreased expression of LAMP1 mRNA] (PMID 35755273)
- the compound inhibits the reaction [Dietary Fats results in decreased expression of LAMP1 protein] (PMID 35755273)
- 3-methyladenine inhibits the reaction [the compound results in increased expression of LAMP2 protein] (PMID 37126988)
- the compound inhibits the reaction [TNFSF11 protein results in increased expression of LDHA mRNA] (PMID 39548856)
- the compound inhibits the reaction [TNFSF11 protein results in increased expression of LDHA protein] (PMID 39548856)
- the compound inhibits the reaction [Dietary Fats results in decreased expression of LIPE mRNA] (PMID 38006352)
- the compound inhibits the reaction [Dietary Fats results in decreased expression of LIPE protein] (PMID 38006352)
- the compound inhibits the reaction [lipopolysaccharide, E coli O55-B5 results in increased activity of LPO protein] (PMID 37734199)
- 3-methyladenine inhibits the reaction [the compound results in increased expression of MAP1LC3B protein] (PMID 37126988)
- the compound inhibits the reaction [Dextran Sulfate results in increased phosphorylation of MAPK1 protein] (PMID 36577154)
- the compound inhibits the reaction [lipopolysaccharide, E coli O55-B5 results in increased phosphorylation of MAPK1 protein] (PMID 37734199)
- the compound inhibits the reaction [lipopolysaccharide, Escherichia coli O111 B4 results in increased phosphorylation of MAPK1 protein] (PMID 36577154)
- the compound inhibits the reaction [Dextran Sulfate results in increased phosphorylation of MAPK3 protein] (PMID 36577154)
- the compound inhibits the reaction [lipopolysaccharide, E coli O55-B5 results in increased phosphorylation of MAPK3 protein] (PMID 37734199)
- the compound inhibits the reaction [lipopolysaccharide, Escherichia coli O111 B4 results in increased phosphorylation of MAPK3 protein] (PMID 36577154)
- the compound inhibits the reaction [Dietary Fats results in decreased expression of MCOLN1 mRNA] (PMID 35755273)
- the compound inhibits the reaction [TNFSF11 protein results in increased expression of MMP9 mRNA] (PMID 32039519)
- the compound inhibits the reaction [Lipopolysaccharides results in increased activity of MPO protein] (PMID 29311940, 30145653)
- 4,6-dimorpholino-N-(4-nitrophenyl)-1,3,5-triazin-2-amine inhibits the reaction [the compound inhibits the reaction [lipopolysaccharide, E coli O55-B5 results in increased phosphorylation of MTOR protein]] (PMID 37734199)
- dorsomorphin inhibits the reaction [the compound inhibits the reaction [lipopolysaccharide, E coli O55-B5 results in increased phosphorylation of MTOR protein]] (PMID 37734199)
- the compound inhibits the reaction [lipopolysaccharide, E coli O55-B5 results in increased phosphorylation of MTOR protein] (PMID 37734199)
- the compound inhibits the reaction [Dietary Fats results in increased expression of MYD88 protein] (PMID 38006352)
- the compound inhibits the reaction [lipopolysaccharide, E coli O55-B5 results in increased expression of MYD88 protein] (PMID 37734199)
- the compound inhibits the reaction [potassium oxonate results in increased expression of MYD88 protein] (PMID 25499818)
- the compound inhibits the reaction [TNFSF11 protein results in increased expression of NFATC1 mRNA] (PMID 32039519, 39548856)
- the compound inhibits the reaction [TNFSF11 protein results in increased expression of NFATC1 protein] (PMID 32039519, 39548856)
- the compound inhibits the reaction [Dietary Fats results in decreased expression of NFE2L2 protein] (PMID 38006352)
- RXRA protein affects the reaction [the compound results in increased expression of NFE2L2 mRNA] (PMID 38175708)
- the compound inhibits the reaction [Dextran Sulfate results in increased phosphorylation of NFKBIA protein] (PMID 36577154)
- the compound inhibits the reaction [Dietary Fats results in decreased expression of NFKBIA protein] (PMID 35755273)
- the compound inhibits the reaction [Dietary Fats results in increased phosphorylation of NFKBIA protein] (PMID 38006352)
- the compound inhibits the reaction [lipopolysaccharide, E. coli O26-B6 results in decreased expression of and results in increased phosphorylation of NFKBIA protein] (PMID 36219321)
- the compound inhibits the reaction [lipopolysaccharide, E coli O55-B5 results in increased phosphorylation of NFKBIA protein] (PMID 30056259, 37734199)
- the compound inhibits the reaction [lipopolysaccharide, Escherichia coli O111 B4 results in increased phosphorylation of NFKBIA protein] (PMID 36577154)
- the compound inhibits the reaction [Lipopolysaccharides results in increased phosphorylation of NFKBIA protein] (PMID 29311940, 30145653)
- the compound inhibits the reaction [potassium oxonate results in increased phosphorylation of NFKBIA protein] (PMID 25499818)
- the compound inhibits the reaction [TNFSF11 protein results in increased phosphorylation of and results in increased degradation of NFKBIA protein] (PMID 32039519)
- the compound inhibits the reaction [Dextran Sulfate results in increased expression of NLRP3 protein] (PMID 36577154)
- the compound inhibits the reaction [lipopolysaccharide, Escherichia coli O111 B4 results in increased expression of NLRP3 protein] (PMID 36577154)
- the compound inhibits the reaction [potassium oxonate results in increased expression of NLRP3 protein] (PMID 25499818)
- the compound inhibits the reaction [lipopolysaccharide, E. coli O26-B6 results in increased expression of NOS2 mRNA] (PMID 36219321)
- the compound inhibits the reaction [lipopolysaccharide, Escherichia coli O111 B4 results in increased expression of NOS2 mRNA] (PMID 36577154)
- the compound inhibits the reaction [lipopolysaccharide, Escherichia coli O111 B4 results in increased expression of NOS2 protein] (PMID 36577154)
- 3-methyladenine inhibits the reaction [the compound results in increased expression of NOS3 protein] (PMID 37126988)
- the compound inhibits the reaction [TNFSF11 protein results in increased expression of NOX1 protein] (PMID 39548856)
- the compound inhibits the reaction [Dietary Fats results in decreased expression of NQO1 protein] (PMID 38006352)
- the compound inhibits the reaction [Dietary Fats results in decreased expression of OCLN mRNA] (PMID 33982526)
- the compound affects the expression of [PDGFB protein binds to PDGFB protein] (PMID 32039519)
- the compound promotes the reaction [TNFSF11 protein results in increased expression of and results in increased secretion of [PDGFB protein binds to PDGFB protein]] (PMID 32039519)
- the compound promotes the reaction [TNFSF11 protein results in increased expression of PDGFB mRNA] (PMID 32039519)
- the compound inhibits the reaction [TNFSF11 protein results in increased expression of PKM mRNA] (PMID 39548856)
- the compound inhibits the reaction [TNFSF11 protein results in increased expression of PKM protein] (PMID 39548856)
- the compound inhibits the reaction [Dietary Fats results in decreased expression of PNPLA2 mRNA] (PMID 38006352)
- the compound inhibits the reaction [Dietary Fats results in decreased expression of PNPLA2 protein] (PMID 38006352)
- [the compound co-treated with Dietary Fats co-treated with Streptozocin] results in decreased expression of PPARA mRNA (PMID 30129056)
- the compound inhibits the reaction [[Dietary Fats co-treated with Streptozocin] results in decreased expression of PPARA protein] (PMID 30129056)
- the compound inhibits the reaction [Dietary Fats results in decreased expression of PPARA mRNA] (PMID 35755273)
- the compound inhibits the reaction [lipopolysaccharide, E coli O55-B5 results in decreased expression of PPARG protein] (PMID 30056259)
- the compound inhibits the reaction [[Dietary Fats co-treated with Streptozocin] results in decreased expression of PPARGC1A mRNA] (PMID 30129056)
- the compound inhibits the reaction [[Dietary Fats co-treated with Streptozocin] results in decreased expression of PPARGC1A protein] (PMID 30129056)
- RXRA protein affects the reaction [the compound results in increased expression of PPARGC1A mRNA] (PMID 38175708)
- the compound inhibits the reaction [Dietary Fats results in decreased phosphorylation of PRKAA1 protein] (PMID 38006352)

Compound: nuciferine (MeSH C008692)
